5-carboxy-8-hydroxyquinoline
Mus musculus, Comparative Toxicogenomics Database, MeSH C000592885

5-carboxy-8-hydroxyquinoline results in decreased expression of protein:
- Mki67 (PMID 29438700)

Interactions in context:
- 5-carboxy-8-hydroxyquinoline inhibits the reaction [KDM4C protein inhibits the reaction [HRAS protein mutant form results in decreased expression of CCNA2 protein]] (PMID 29438700)
- 5-carboxy-8-hydroxyquinoline inhibits the reaction [KDM4C protein inhibits the reaction [HRAS protein mutant form results in increased expression of CDKN1A protein]] (PMID 29438700)
- 5-carboxy-8-hydroxyquinoline inhibits the reaction [KDM4C protein inhibits the reaction [HRAS protein mutant form results in increased expression of CDKN2A protein]] (PMID 29438700)
- 5-carboxy-8-hydroxyquinoline inhibits the reaction [KDM4C protein inhibits the reaction [HRAS protein mutant form results in decreased expression of PCNA protein]] (PMID 29438700)
- 5-carboxy-8-hydroxyquinoline inhibits the reaction [KDM4C protein inhibits the reaction [HRAS protein mutant form results in decreased phosphorylation of RB1 protein]] (PMID 29438700)

Effects on cell and tissue processes:
- 5-carboxy-8-hydroxyquinoline inhibits the reaction [KDM4C protein inhibits the reaction [HRAS protein mutant form results in increased negative regulation of cell population proliferation]], in Embryo, Mammalian, Fibroblasts, Cells, Cultured (PMID 29438700)
- 5-carboxy-8-hydroxyquinoline inhibits the reaction [KDM4C protein inhibits the reaction [HRAS protein mutant form results in increased positive regulation of cellular senescence]], in Embryo, Mammalian, Fibroblasts, Cells, Cultured (PMID 29438700)
- 5-carboxy-8-hydroxyquinoline results in increased positive regulation of cellular senescence, in Melanocytes, Cell Line, Tumor, Allografts (PMID 29438700)
- 5-carboxy-8-hydroxyquinoline inhibits the reaction [KDM4C protein inhibits the reaction [HRAS protein mutant form results in increased positive regulation of histone H3-K9 trimethylation]], in Embryo, Mammalian, Fibroblasts, Cells, Cultured (PMID 29438700)
